(6R)-5,10-methylenetetrahydrofolyl-(gamma-L-Glu)(n) (cpd43396) in ModelSEED biochemistry

Formed in:
- H+ + Sarcosine + oxidized [electron-transfer flavoprotein] + (6S)-5,6,7,8-tetrahydrofolyl-(gamma-L-Glu)(n) <=> Glycine + Reduced electron-transferring flavoprotein + (6R)-5,10-methylenetetrahydrofolyl-(gamma-L-Glu)(n) (rxn49305)
- Sesamin + (6S)-5,6,7,8-tetrahydrofolyl-(gamma-L-Glu)(n) <=> (+)-demethylpiperitol + (6R)-5,10-methylenetetrahydrofolyl-(gamma-L-Glu)(n) (rxn51295)
- (+)-demethylpiperitol + (6S)-5,6,7,8-tetrahydrofolyl-(gamma-L-Glu)(n) <=> (+)-didemethylpinoresinol + (6R)-5,10-methylenetetrahydrofolyl-(gamma-L-Glu)(n) (rxn53307)
- H+ + Dimethylglycine + oxidized [electron-transfer flavoprotein] + (6S)-5,6,7,8-tetrahydrofolyl-(gamma-L-Glu)(n) <=> Sarcosine + Reduced electron-transferring flavoprotein + (6R)-5,10-methylenetetrahydrofolyl-(gamma-L-Glu)(n) (rxn53372)
Consumed in:
- ATP + L-Glutamate + (6R)-5,10-methylenetetrahydrofolyl-(gamma-L-Glu)(n) <=> ADP + Phosphate + H+ + (6R)-5,10-methylenetetrahydrofolyl-(gamma-L-Glu)(n+1) (rxn53220)